MNXR187798: reaction in the MetaNetX namespace

Reaction: H(+) + Lyso-Form-Lipoprotein-Cysteine = Diacylglycerol-Prolipoproteins
Mass and charge balanced.
Compounds:
- H(+) (MNXM1; mnx:PROTON), H, charge 1, SMILES [H+]
- Lyso-Form-Lipoprotein-Cysteine (MNXM744210; seedM:cpd36306), C8H10NO5S*3, charge 0, SMILES [*]C(=O)N[C@@H](CSC[C@@H](O)COC([*])=O)C([*])=O
- Diacylglycerol-Prolipoproteins (MNXM731653; seedM:cpd26960), C8H11NO5S*3, charge 1, SMILES [*]C(=O)OC[C@H](CSC[C@H]([NH3+])C([*])=O)OC([*])=O
EC numbers: 5.4.1.M2

The same reaction in each source database:
- ModelSEED rxn48072: Diacylglycerol-Prolipoproteins = H+ + Lyso-Form-Lipoprotein-Cysteine
